# AREL1 (apoptosis resistant E3 ubiquitin protein ligase 1)

Organism: Homo sapiens
Source: UbiBrowser, known E3 ligase substrates

E3 family: HECT

Substrates (2):
- DIABLO (diablo IAP-binding mitochondrial protein): We show here that AREL1 polyubiquitinates SMAC and HtrA2 with >80% of K33 linkages in vitro; PMID 25752577
- HTRA2 (HtrA serine peptidase 2): We show here that AREL1 polyubiquitinates SMAC and HtrA2 with >80% of K33 linkages in vitro; PMID 25752577
